phenylalanine--tRNA ligase
Rhea reaction RHEA:19413 (part 4 of 4)

- Saccharolobus islandicus (strain Y.N.15.51 / Yellowstone #2) (Sulfolobus islandicus): pheT, Phenylalanine--tRNA ligase beta subunit (C3NMS5; by sequence model)
- Saccharolobus solfataricus (strain ATCC 35092 / DSM 1617 / JCM 11322 / P2) (Sulfolobus solfataricus): pheT, Phenylalanine--tRNA ligase beta subunit (P95960; by sequence model); pheS, Phenylalanine--tRNA ligase alpha subunit (P95961; by sequence model)
- Saccharophagus degradans (strain 2-40 / ATCC 43961 / DSM 17024): pheS, Phenylalanine--tRNA ligase alpha subunit (Q21KD6; by sequence model)
- Salinibacter ruber (strain DSM 13855 / M31): pheT, Phenylalanine--tRNA ligase beta subunit (Q2RYT3; by sequence model); pheS, Phenylalanine--tRNA ligase alpha subunit (Q2RYT4; by sequence model)
- Salmonella agona (strain SL483): pheS, Phenylalanine--tRNA ligase alpha subunit (B5F7F8; by sequence model)
- Salmonella choleraesuis (strain SC-B67): pheT, Phenylalanine--tRNA ligase beta subunit (Q57PU8; by sequence model); pheS, Phenylalanine--tRNA ligase alpha subunit (Q57PU9; by sequence model)
- Salmonella dublin (strain CT_02021853): pheS, Phenylalanine--tRNA ligase alpha subunit (B5FJA4; by sequence model)
- Salmonella enteritidis PT4 (strain P125109): pheS, Phenylalanine--tRNA ligase alpha subunit (B5QVW4; by sequence model)
- Salmonella gallinarum (strain 287/91 / NCTC 13346): pheS, Phenylalanine--tRNA ligase alpha subunit (B5RAW9; by sequence model)
- Salmonella heidelberg (strain SL476): pheS, Phenylalanine--tRNA ligase alpha subunit (B4TGH5; by sequence model)
- Salmonella newport (strain SL254): pheS, Phenylalanine--tRNA ligase alpha subunit (B4T4N2; by sequence model)
- Salmonella paratyphi A (strain AKU_12601): pheS, Phenylalanine--tRNA ligase alpha subunit (B5BA38; by sequence model)
- Salmonella paratyphi A (strain ATCC 9150 / SARB42): pheT, Phenylalanine--tRNA ligase beta subunit (Q5PH85; by sequence model); pheS, Phenylalanine--tRNA ligase alpha subunit (Q5PH92; by sequence model)
- Salmonella paratyphi B (strain ATCC BAA-1250 / SPB7): pheS, Phenylalanine--tRNA ligase alpha subunit (A9N238; by sequence model)
- Salmonella paratyphi C (strain RKS4594): pheS, Phenylalanine--tRNA ligase alpha subunit (C0Q642; by sequence model)
- Salmonella schwarzengrund (strain CVM19633): pheS, Phenylalanine--tRNA ligase alpha subunit (B4TUF4; by sequence model)
- Salmonella typhi: pheS, Phenylalanine--tRNA ligase alpha subunit (P67039; by sequence model); pheT, Phenylalanine--tRNA ligase beta subunit (Q8Z6I4; by sequence model)
- Salmonella typhimurium (strain LT2 / SGSC1412 / ATCC 700720): pheT, Phenylalanine--tRNA ligase beta subunit (P15434); pheS, Phenylalanine--tRNA ligase alpha subunit (P67038; by sequence model)
- Schizosaccharomyces pombe (strain 972 / ATCC 24843) (Fission yeast): frs1, Phenylalanine--tRNA ligase beta subunit (O42849); frs2, Phenylalanine--tRNA ligase alpha subunit (O42870); mfs1, Phenylalanine--tRNA ligase, mitochondrial (O74952)
- Serratia proteamaculans (strain 568): pheS, Phenylalanine--tRNA ligase alpha subunit (A8GDQ9; by sequence model)
- Shewanella amazonensis (strain ATCC BAA-1098 / SB2B): pheS, Phenylalanine--tRNA ligase alpha subunit (A1S702; by sequence model)
- Shewanella baltica (strain OS185): pheS, Phenylalanine--tRNA ligase alpha subunit (A6WMK4; by sequence model)
- Shewanella baltica (strain OS223): pheS, Phenylalanine--tRNA ligase alpha subunit (B8E7F5; by sequence model)
- Shewanella denitrificans (strain OS217 / ATCC BAA-1090 / DSM 15013): pheS, Phenylalanine--tRNA ligase alpha subunit (Q12NU0; by sequence model)
- Shewanella frigidimarina (strain NCIMB 400): pheS, Phenylalanine--tRNA ligase alpha subunit (Q083K7; by sequence model)
- Shewanella oneidensis (strain ATCC 700550 / JCM 31522 / CIP 106686 / LMG 19005 / NCIMB 14063 / MR-1): pheT, Phenylalanine--tRNA ligase beta subunit (Q8EF99; by sequence model); pheS, Phenylalanine--tRNA ligase alpha subunit (Q8EFA0; by sequence model)
- Shewanella putrefaciens (strain CN-32 / ATCC BAA-453): pheS, Phenylalanine--tRNA ligase alpha subunit (A4Y6G8; by sequence model)
- Shewanella sediminis (strain HAW-EB3): pheS, Phenylalanine--tRNA ligase alpha subunit (A8FWI2; by sequence model)
- Shewanella sp. (strain MR-7): pheS, Phenylalanine--tRNA ligase alpha subunit (Q0HUP8; by sequence model)
- Shewanella sp. (strain W3-18-1): pheS, Phenylalanine--tRNA ligase alpha subunit (A1RK14; by sequence model)
- Shewanella woodyi (strain ATCC 51908 / MS32): pheS, Phenylalanine--tRNA ligase alpha subunit (B1KRE3; by sequence model)
- Shigella boydii serotype 18 (strain CDC 3083-94 / BS512): pheS, Phenylalanine--tRNA ligase alpha subunit (B2U392; by sequence model)
- Shigella boydii serotype 4 (strain Sb227): pheT, Phenylalanine--tRNA ligase beta subunit (Q321K5; by sequence model); pheS, Phenylalanine--tRNA ligase alpha subunit (Q321K6; by sequence model)
- Shigella dysenteriae serotype 1 (strain Sd197): pheS, Phenylalanine--tRNA ligase alpha subunit (Q32FI5; by sequence model); pheT, Phenylalanine--tRNA ligase beta subunit (Q32FI6; by sequence model)
- Shigella flexneri: pheT, Phenylalanine--tRNA ligase beta subunit (Q83L36; by sequence model); pheS, Phenylalanine--tRNA ligase alpha subunit (Q83L37; by sequence model)
- Shigella flexneri serotype 5b (strain 8401): pheS, Phenylalanine--tRNA ligase alpha subunit (Q0T4S4; by sequence model)
- Shigella sonnei (strain Ss046): pheT, Phenylalanine--tRNA ligase beta subunit (Q3Z261; by sequence model); pheS, Phenylalanine--tRNA ligase alpha subunit (Q3Z262; by sequence model)
- Shouchella clausii (strain KSM-K16) (Alkalihalobacillus clausii): pheS, Phenylalanine--tRNA ligase alpha subunit (Q5WEJ5; by sequence model); pheT, Phenylalanine--tRNA ligase beta subunit (Q5WEJ6; by sequence model)
- Sinorhizobium fredii (strain NBRC 101917 / NGR234): pheS, Phenylalanine--tRNA ligase alpha subunit (C3MCQ0; by sequence model)
- Sinorhizobium medicae (strain WSM419) (Ensifer medicae): pheS, Phenylalanine--tRNA ligase alpha subunit (A6UF74; by sequence model)
- Sodalis glossinidius (strain morsitans): pheT, Phenylalanine--tRNA ligase beta subunit (Q2NT27; by sequence model); pheS, Phenylalanine--tRNA ligase alpha subunit (Q2NT28; by sequence model)
- Solibacter usitatus (strain Ellin6076): pheT, Phenylalanine--tRNA ligase beta subunit (Q01SP7; by sequence model)
- Sorangium cellulosum (strain So ce56) (Polyangium cellulosum (strain So ce56)): pheS, Phenylalanine--tRNA ligase alpha subunit (A9GN91; by sequence model)
- Staphylococcus aureus: pheS, Phenylalanine--tRNA ligase alpha subunit (P68849; by sequence model); pheT, Phenylalanine--tRNA ligase beta subunit (Q9AGR3; by sequence model)
- Staphylococcus aureus (strain COL): pheT, Phenylalanine--tRNA ligase beta subunit (Q5HGU5; by sequence model); pheS, Phenylalanine--tRNA ligase alpha subunit (Q5HGU6; by sequence model)
- Staphylococcus aureus (strain JH1): pheS, Phenylalanine--tRNA ligase alpha subunit (A6U0V5; by sequence model)
- Staphylococcus aureus (strain JH9): pheS, Phenylalanine--tRNA ligase alpha subunit (A5IS24; by sequence model)
- Staphylococcus aureus (strain MRSA252): pheT, Phenylalanine--tRNA ligase beta subunit (Q6GHU6; by sequence model); pheS, Phenylalanine--tRNA ligase alpha subunit (Q6GHU7; by sequence model)
- Staphylococcus aureus (strain MSSA476): pheT, Phenylalanine--tRNA ligase beta subunit (Q6GA75; by sequence model); pheS, Phenylalanine--tRNA ligase alpha subunit (Q6GA76; by sequence model)
- Staphylococcus aureus (strain MW2): pheS, Phenylalanine--tRNA ligase alpha subunit (P68850; by sequence model); pheT, Phenylalanine--tRNA ligase beta subunit (Q8NX60; by sequence model)
- Staphylococcus aureus (strain Mu3 / ATCC 700698): pheS, Phenylalanine--tRNA ligase alpha subunit (A7X160; by sequence model)
- Staphylococcus aureus (strain Mu50 / ATCC 700699): pheT, Phenylalanine--tRNA ligase beta subunit (P67040; by sequence model); pheS, Phenylalanine--tRNA ligase alpha subunit (P68847; by sequence model)
- Staphylococcus aureus (strain N315): pheT, Phenylalanine--tRNA ligase beta subunit (P67041; by sequence model); pheS, Phenylalanine--tRNA ligase alpha subunit (P68848; by sequence model)
- Staphylococcus aureus (strain NCTC 8325 / PS 47): pheS, Phenylalanine--tRNA ligase alpha subunit (Q2FZD9; by sequence model)
- Staphylococcus aureus (strain Newman): pheS, Phenylalanine--tRNA ligase alpha subunit (A6QG39; by sequence model)
- Staphylococcus aureus (strain USA300 / TCH1516): pheS, Phenylalanine--tRNA ligase alpha subunit (A8Z1R9; by sequence model)
- Staphylococcus aureus (strain USA300): pheT, Phenylalanine--tRNA ligase beta subunit (Q2FHU2; by sequence model); pheS, Phenylalanine--tRNA ligase alpha subunit (Q2FHU3; by sequence model)
- Staphylococcus aureus (strain bovine RF122 / ET3-1): pheT, Phenylalanine--tRNA ligase beta subunit (Q2YX86; by sequence model); pheS, Phenylalanine--tRNA ligase alpha subunit (Q2YX87; by sequence model)
- Staphylococcus carnosus (strain TM300): pheS, Phenylalanine--tRNA ligase alpha subunit (B9DPU8; by sequence model)
- Staphylococcus epidermidis (strain ATCC 12228 / FDA PCI 1200): pheT, Phenylalanine--tRNA ligase beta subunit (Q8CSY8; by sequence model); pheS, Phenylalanine--tRNA ligase alpha subunit (Q8CSY9; by sequence model)
- Staphylococcus epidermidis (strain ATCC 35984 / DSM 28319 / BCRC 17069 / CCUG 31568 / BM 3577 / RP62A): pheT, Phenylalanine--tRNA ligase beta subunit (Q5HQ35; by sequence model); pheS, Phenylalanine--tRNA ligase alpha subunit (Q5HQ36; by sequence model)
- Staphylococcus haemolyticus (strain JCSC1435): pheS, Phenylalanine--tRNA ligase alpha subunit (Q4L5E3; by sequence model); pheT, Phenylalanine--tRNA ligase beta subunit (Q4L5E4; by sequence model)
- Staphylococcus saprophyticus subsp. saprophyticus (strain ATCC 15305 / DSM 20229 / NCIMB 8711 / NCTC 7292 / S-41): pheS, Phenylalanine--tRNA ligase alpha subunit (Q49WQ5; by sequence model); pheT, Phenylalanine--tRNA ligase beta subunit (Q49WQ6; by sequence model)
- Stenotrophomonas maltophilia (strain K279a): pheS, Phenylalanine--tRNA ligase alpha subunit (B2FN75; by sequence model)
- Stenotrophomonas maltophilia (strain R551-3): pheS, Phenylalanine--tRNA ligase alpha subunit (B4SQH0; by sequence model)
- Streptococcus agalactiae serotype III (strain NEM316): pheT, Phenylalanine--tRNA ligase beta subunit (Q8E5U1; by sequence model); pheS, Phenylalanine--tRNA ligase alpha subunit (Q8E5U3; by sequence model)
- Streptococcus agalactiae serotype Ia (strain ATCC 27591 / A909 / CDC SS700): pheT, Phenylalanine--tRNA ligase beta subunit (Q3K1I7; by sequence model); pheS, Phenylalanine--tRNA ligase alpha subunit (Q3K1I9; by sequence model)
- Streptococcus agalactiae serotype V (strain ATCC BAA-611 / 2603 V/R): pheT, Phenylalanine--tRNA ligase beta subunit (Q8E064; by sequence model); pheS, Phenylalanine--tRNA ligase alpha subunit (Q8E066; by sequence model)
- Streptococcus equi subsp. equi (strain 4047): pheS, Phenylalanine--tRNA ligase alpha subunit (C0M7G8; by sequence model)
- Streptococcus equi subsp. zooepidemicus (strain H70): pheS, Phenylalanine--tRNA ligase alpha subunit (C0MH11; by sequence model)
- Streptococcus equi subsp. zooepidemicus (strain MGCS10565): pheS, Phenylalanine--tRNA ligase alpha subunit (B4U2E8; by sequence model)
- Streptococcus mutans serotype c (strain ATCC 700610 / UA159): pheS, Phenylalanine--tRNA ligase alpha subunit (Q8CWX1; by sequence model); pheT, Phenylalanine--tRNA ligase beta subunit (Q8CWX2; by sequence model)
- Streptococcus pneumoniae (strain 70585): pheS, Phenylalanine--tRNA ligase alpha subunit (C1C5V0; by sequence model)
- Streptococcus pneumoniae (strain ATCC BAA-255 / R6): pheT, Phenylalanine--tRNA ligase beta subunit (Q8DQT6; by sequence model); pheS, Phenylalanine--tRNA ligase alpha subunit (Q8DQT8)
- Streptococcus pneumoniae (strain Hungary19A-6): pheS, Phenylalanine--tRNA ligase alpha subunit (B1IAA1; by sequence model)
- Streptococcus pneumoniae (strain JJA): pheS, Phenylalanine--tRNA ligase alpha subunit (C1CCV6; by sequence model)
- Streptococcus pneumoniae serotype 2 (strain D39 / NCTC 7466): pheS, Phenylalanine--tRNA ligase alpha subunit (Q04LU1; by sequence model)
- Streptococcus pneumoniae serotype 4 (strain ATCC BAA-334 / TIGR4): pheT, Phenylalanine--tRNA ligase beta subunit (Q97S34; by sequence model); pheS, Phenylalanine--tRNA ligase alpha subunit (Q97S36; by sequence model)
- Streptococcus pyogenes serotype M1: pheT, Phenylalanine--tRNA ligase beta subunit (Q9A0I0; by sequence model); pheS, Phenylalanine--tRNA ligase alpha subunit (Q9A0I1; by sequence model)
- Streptococcus pyogenes serotype M18 (strain MGAS8232): pheT, Phenylalanine--tRNA ligase beta subunit (Q8P1K0; by sequence model); pheS, Phenylalanine--tRNA ligase alpha subunit (Q8P1K1; by sequence model)
- Streptococcus pyogenes serotype M28 (strain MGAS6180): pheT, Phenylalanine--tRNA ligase beta subunit (Q48UC5; by sequence model)
- Streptococcus pyogenes serotype M3 (strain ATCC BAA-595 / MGAS315): pheS, Phenylalanine--tRNA ligase alpha subunit (P0DG50; by sequence model); pheT, Phenylalanine--tRNA ligase beta subunit (P0DG52; by sequence model)
- Streptococcus pyogenes serotype M3 (strain SSI-1): pheS, Phenylalanine--tRNA ligase alpha subunit (P0DG51; by sequence model); pheT, Phenylalanine--tRNA ligase beta subunit (P0DG53; by sequence model)
- Streptococcus pyogenes serotype M49 (strain NZ131): pheS, Phenylalanine--tRNA ligase alpha subunit (B5XKQ6; by sequence model)
- Streptococcus pyogenes serotype M6 (strain ATCC BAA-946 / MGAS10394): pheT, Phenylalanine--tRNA ligase beta subunit (Q5XCX3; by sequence model); pheS, Phenylalanine--tRNA ligase alpha subunit (Q5XCX4; by sequence model)
- Streptococcus thermophilus (strain ATCC BAA-250 / LMG 18311): pheS, Phenylalanine--tRNA ligase alpha subunit (Q5M3S5; by sequence model); pheT, Phenylalanine--tRNA ligase beta subunit (Q5M3S7; by sequence model)
- Streptococcus thermophilus (strain ATCC BAA-491 / LMD-9): pheS, Phenylalanine--tRNA ligase alpha subunit (Q03K19; by sequence model)
- Streptococcus thermophilus (strain CNRZ 1066): pheS, Phenylalanine--tRNA ligase alpha subunit (Q5LZ70; by sequence model); pheT, Phenylalanine--tRNA ligase beta subunit (Q5LZ72; by sequence model)
- Streptococcus uberis (strain ATCC BAA-854 / 0140J): pheS, Phenylalanine--tRNA ligase alpha subunit (B9DRU2; by sequence model)
- Streptomyces avermitilis (strain ATCC 31267 / DSM 46492 / JCM 5070 / NBRC 14893 / NCIMB 12804 / NRRL 8165 / MA-4680): pheT, Phenylalanine--tRNA ligase beta subunit (Q828C6; by sequence model); pheS, Phenylalanine--tRNA ligase alpha subunit (Q828C7; by sequence model)
- Streptomyces coelicolor (strain ATCC BAA-471 / A3(2) / M145): pheT, Phenylalanine--tRNA ligase beta subunit (O88054); pheS, Phenylalanine--tRNA ligase alpha subunit (O88055)
- Sulfolobus acidocaldarius (strain ATCC 33909 / DSM 639 / JCM 8929 / NBRC 15157 / NCIMB 11770): pheS, Phenylalanine--tRNA ligase alpha subunit (Q4J8P9; by sequence model); pheT, Phenylalanine--tRNA ligase beta subunit (Q4J8Q0; by sequence model)
- Sulfurihydrogenibium sp. (strain YO3AOP1): pheS, Phenylalanine--tRNA ligase alpha subunit (B2V6V0; by sequence model)
- Sulfurimonas denitrificans (strain ATCC 33889 / DSM 1251) (Thiomicrospira denitrificans (strain ATCC 33889 / DSM 1251)): pheT, Phenylalanine--tRNA ligase beta subunit (Q30S83; by sequence model); pheS, Phenylalanine--tRNA ligase alpha subunit (Q30S84; by sequence model)
- Sulfurisphaera tokodaii (strain DSM 16993 / JCM 10545 / NBRC 100140 / 7) (Sulfolobus tokodaii): pheS, Phenylalanine--tRNA ligase alpha subunit (Q971D7; by sequence model); pheT, Phenylalanine--tRNA ligase beta subunit (Q971D8; by sequence model)
- Sulfurovum sp. (strain NBC37-1): pheS, Phenylalanine--tRNA ligase alpha subunit (A6Q7P7; by sequence model)
- Symbiobacterium thermophilum (strain DSM 24528 / JCM 14929 / IAM 14863 / T): pheT, Phenylalanine--tRNA ligase beta subunit (Q67QF2; by sequence model); pheS, Phenylalanine--tRNA ligase alpha subunit (Q67QF3; by sequence model)
- Synechococcus elongatus (strain ATCC 33912 / PCC 7942 / FACHB-805) (Anacystis nidulans R2): pheT, Phenylalanine--tRNA ligase beta subunit (P74764)
- Synechococcus sp. (strain ATCC 27144 / PCC 6301 / SAUG 1402/1) (Anacystis nidulans): pheT, Phenylalanine--tRNA ligase beta subunit (Q5N5G8; by sequence model)
- Synechococcus sp. (strain CC9605): pheT, Phenylalanine--tRNA ligase beta subunit (Q3AJY9; by sequence model)
- Synechococcus sp. (strain CC9902): pheT, Phenylalanine--tRNA ligase beta subunit (Q3AVJ1; by sequence model)
- Synechococcus sp. (strain JA-2-3B'a(2-13)) (Cyanobacteria bacterium Yellowstone B-Prime): pheT, Phenylalanine--tRNA ligase beta subunit (Q2JHU3; by sequence model)
- Synechococcus sp. (strain JA-3-3Ab) (Cyanobacteria bacterium Yellowstone A-Prime): pheT, Phenylalanine--tRNA ligase beta subunit (Q2JXF6; by sequence model)
- Synechocystis sp. (strain ATCC 27184 / PCC 6803 / Kazusa): pheT, Phenylalanine--tRNA ligase beta subunit (P74296); pheS, Phenylalanine--tRNA ligase alpha subunit (Q55187)
- Syntrophobacter fumaroxidans (strain DSM 10017 / MPOB): pheS, Phenylalanine--tRNA ligase alpha subunit (A0LFC6; by sequence model)
- Syntrophomonas wolfei subsp. wolfei (strain DSM 2245B / Goettingen): pheS, Phenylalanine--tRNA ligase alpha subunit (Q0AY00; by sequence model)
- Syntrophotalea carbinolica (strain DSM 2380 / NBRC 103641 / GraBd1) (Pelobacter carbinolicus): pheT, Phenylalanine--tRNA ligase beta subunit (Q3A4N8; by sequence model); pheS, Phenylalanine--tRNA ligase alpha subunit (Q3A4N9; by sequence model)
- Syntrophus aciditrophicus (strain SB): pheT, Phenylalanine--tRNA ligase beta subunit (Q2LR26; by sequence model); pheS, Phenylalanine--tRNA ligase alpha subunit (Q2LR28; by sequence model)
- Teredinibacter turnerae (strain ATCC 39867 / T7901): pheS, Phenylalanine--tRNA ligase alpha subunit (C5BSQ6; by sequence model)
- Thermobifida fusca (strain YX): pheS, Phenylalanine--tRNA ligase alpha subunit (Q47N75; by sequence model); pheT, Phenylalanine--tRNA ligase beta subunit (Q47N76; by sequence model)
- Thermococcus gammatolerans (strain DSM 15229 / JCM 11827 / EJ3): pheS, Phenylalanine--tRNA ligase alpha subunit (C5A5Y9; by sequence model); pheT, Phenylalanine--tRNA ligase beta subunit (C5A5Z0; by sequence model)
- Thermococcus kodakarensis (strain ATCC BAA-918 / JCM 12380 / KOD1) (Pyrococcus kodakaraensis (strain KOD1)): pheT, Phenylalanine--tRNA ligase beta subunit (Q76KA7; by sequence model); pheS, Phenylalanine--tRNA ligase alpha subunit (Q76KA8; by sequence model)
- Thermococcus onnurineus (strain NA1): pheT, Phenylalanine--tRNA ligase beta subunit (B6YTJ3; by sequence model); pheS, Phenylalanine--tRNA ligase alpha subunit (B6YTJ4; by sequence model)
- Thermococcus sibiricus (strain DSM 12597 / MM 739): pheS, Phenylalanine--tRNA ligase alpha subunit (C6A236; by sequence model); pheT, Phenylalanine--tRNA ligase beta subunit (C6A237; by sequence model)
- Thermofilum pendens (strain DSM 2475 / Hrk 5): pheT, Phenylalanine--tRNA ligase beta subunit (A1RYS1; by sequence model)
- Thermoplasma acidophilum (strain ATCC 25905 / DSM 1728 / JCM 9062 / NBRC 15155 / AMRC-C165): pheS, Phenylalanine--tRNA ligase alpha subunit (P57693; by sequence model); pheT, Phenylalanine--tRNA ligase beta subunit (P57694; by sequence model)
- Thermoplasma volcanium (strain ATCC 51530 / DSM 4299 / JCM 9571 / NBRC 15438 / GSS1): pheS, Phenylalanine--tRNA ligase alpha subunit (Q979U4; by sequence model); pheT, Phenylalanine--tRNA ligase beta subunit (Q97B53; by sequence model)
- Thermosynechococcus vestitus (strain NIES-2133 / IAM M-273 / BP-1): pheS, Phenylalanine--tRNA ligase alpha subunit (Q8DL09; by sequence model); pheT, Phenylalanine--tRNA ligase beta subunit (Q8DL37; by sequence model)
- Thermotoga maritima (strain ATCC 43589 / DSM 3109 / JCM 10099 / NBRC 100826 / MSB8): pheS, Phenylalanine--tRNA ligase alpha subunit (Q9WZS8); pheT, Phenylalanine--tRNA ligase beta subunit (Q9WZS9)
- Thermotoga neapolitana (strain ATCC 49049 / DSM 4359 / NBRC 107923 / NS-E): pheS, Phenylalanine--tRNA ligase alpha subunit (B9KAE8; by sequence model)
- Thermotoga petrophila (strain ATCC BAA-488 / DSM 13995 / JCM 10881 / RKU-1): pheS, Phenylalanine--tRNA ligase alpha subunit (A5IIW2; by sequence model)
- Thermotoga sp. (strain RQ2): pheS, Phenylalanine--tRNA ligase alpha subunit (B1LCK9; by sequence model)
- Thermus thermophilus: pheS, Phenylalanine--tRNA ligase alpha subunit (P27001); pheT, Phenylalanine--tRNA ligase beta subunit (P27002)
- Thermus thermophilus (strain ATCC 27634 / DSM 579 / HB8): pheT, Phenylalanine--tRNA ligase beta subunit (Q5SGX1); pheS, Phenylalanine--tRNA ligase alpha subunit (Q5SGX2)
- Thermus thermophilus (strain ATCC BAA-163 / DSM 7039 / HB27): pheT, Phenylalanine--tRNA ligase beta subunit (Q72HA0; by sequence model); pheS, Phenylalanine--tRNA ligase alpha subunit (Q72HA1; by sequence model)
- Thioalkalivibrio sulfidiphilus (strain HL-EbGR7): pheS, Phenylalanine--tRNA ligase alpha subunit (B8GRI4; by sequence model)
- Thiobacillus denitrificans (strain ATCC 25259 / T1): pheT, Phenylalanine--tRNA ligase beta subunit (Q3SK29; by sequence model); pheS, Phenylalanine--tRNA ligase alpha subunit (Q3SK30; by sequence model)
- Tolumonas auensis (strain DSM 9187 / NBRC 110442 / TA 4): pheS, Phenylalanine--tRNA ligase alpha subunit (C4LFG9; by sequence model)
- Treponema pallidum (strain DSM 117211 / Nichols): pheT, Phenylalanine--tRNA ligase beta subunit (O83059; by sequence model); pheS, Phenylalanine--tRNA ligase alpha subunit (O83938; by sequence model)
- Treponema pallidum subsp. pallidum (strain SS14): pheT, Phenylalanine--tRNA ligase beta subunit (B2S1W3; by sequence model); pheS, Phenylalanine--tRNA ligase alpha subunit (B2S4L0; by sequence model)
- Trichlorobacter lovleyi (strain ATCC BAA-1151 / DSM 17278 / SZ) (Geobacter lovleyi): pheS, Phenylalanine--tRNA ligase alpha subunit (B3E1T9; by sequence model)
- Trichormus variabilis (strain ATCC 29413 / PCC 7937) (Anabaena variabilis): pheT, Phenylalanine--tRNA ligase beta subunit (Q3MAZ7; by sequence model); pheS, Phenylalanine--tRNA ligase alpha subunit (Q3MB99; by sequence model)
- Tropheryma whipplei (strain TW08/27) (Whipple's bacillus): pheS, Phenylalanine--tRNA ligase alpha subunit (Q83HH3; by sequence model); pheT, Phenylalanine--tRNA ligase beta subunit (Q83HH4; by sequence model)
- Tropheryma whipplei (strain Twist) (Whipple's bacillus): pheT, Phenylalanine--tRNA ligase beta subunit (Q83GS8; by sequence model); pheS, Phenylalanine--tRNA ligase alpha subunit (Q83GS9; by sequence model)
- Ureaplasma parvum serovar 3 (strain ATCC 27815 / 27 / NCTC 11736): pheS, Phenylalanine--tRNA ligase alpha subunit (B1AJ99; by sequence model)
- Ureaplasma parvum serovar 3 (strain ATCC 700970): pheS, Phenylalanine--tRNA ligase alpha subunit (Q9PQ32); pheT, Phenylalanine--tRNA ligase beta subunit (Q9PQ33)
- Ureaplasma urealyticum serovar 10 (strain ATCC 33699 / Western): pheS, Phenylalanine--tRNA ligase alpha subunit (B5ZBV3; by sequence model)
- Vairimorpha ceranae (strain BRL01) (Microsporidian parasite) (Nosema ceranae): NCER_100038, Probable phenylalanine--tRNA ligase alpha subunit (C4V6K5); NCER_101490, Probable phenylalanine--tRNA ligase beta subunit (C4VA52)
- Variovorax paradoxus (strain S110): pheS, Phenylalanine--tRNA ligase alpha subunit (C5CUU6; by sequence model)
- Verminephrobacter eiseniae (strain EF01-2): pheS, Phenylalanine--tRNA ligase alpha subunit (A1WMG9; by sequence model)
- Vibrio atlanticus (strain LGP32) (Vibrio splendidus (strain Mel32)): pheS, Phenylalanine--tRNA ligase alpha subunit (B7VPK0; by sequence model)
- Vibrio campbellii (strain ATCC BAA-1116): pheS, Phenylalanine--tRNA ligase alpha subunit (A7MVJ5; by sequence model)
- Vibrio cholerae serotype O1 (strain ATCC 39315 / El Tor Inaba N16961): pheT, Phenylalanine--tRNA ligase beta subunit (Q9KSN6); pheS, Phenylalanine--tRNA ligase alpha subunit (Q9KSN7)
- Vibrio cholerae serotype O1 (strain ATCC 39541 / Classical Ogawa 395 / O395): pheS, Phenylalanine--tRNA ligase alpha subunit (A5F1W4; by sequence model)
- Vibrio cholerae serotype O1 (strain M66-2): pheS, Phenylalanine--tRNA ligase alpha subunit (C3LLR5; by sequence model)
- Vibrio parahaemolyticus serotype O3:K6 (strain RIMD 2210633): pheT, Phenylalanine--tRNA ligase beta subunit (Q87Q59; by sequence model); pheS, Phenylalanine--tRNA ligase alpha subunit (Q87Q60; by sequence model)
- Vibrio vulnificus (strain CMCP6): pheT, Phenylalanine--tRNA ligase beta subunit (Q8DA39; by sequence model); pheS, Phenylalanine--tRNA ligase alpha subunit (Q8DA40; by sequence model)
- Vibrio vulnificus (strain YJ016): pheS, Phenylalanine--tRNA ligase alpha subunit (Q7MK39; by sequence model); pheT, Phenylalanine--tRNA ligase beta subunit (Q7MK40; by sequence model)
- Wigglesworthia glossinidia brevipalpis: pheT, Phenylalanine--tRNA ligase beta subunit (Q8D3B5; by sequence model); pheS, Phenylalanine--tRNA ligase alpha subunit (Q8D3B6; by sequence model)
- Wolbachia pipientis subsp. Culex pipiens (strain wPip): pheS, Phenylalanine--tRNA ligase alpha subunit (B3CMZ6; by sequence model)
- Wolbachia pipientis wMel: pheT, Phenylalanine--tRNA ligase beta subunit (Q73HW5; by sequence model); pheS, Phenylalanine--tRNA ligase alpha subunit (Q73IM5; by sequence model)
- Wolbachia sp. subsp. Brugia malayi (strain TRS): pheT, Phenylalanine--tRNA ligase beta subunit (Q5GSH5; by sequence model); pheS, Phenylalanine--tRNA ligase alpha subunit (Q5GTJ5; by sequence model)
- Wolbachia sp. subsp. Drosophila simulans (strain wRi): pheS, Phenylalanine--tRNA ligase alpha subunit (C0R5D1; by sequence model)
- Wolinella succinogenes (strain ATCC 29543 / DSM 1740 / CCUG 13145 / JCM 31913 / LMG 7466 / NCTC 11488 / FDC 602W) (Vibrio succinogenes): pheT, Phenylalanine--tRNA ligase beta subunit (Q7M8Y8; by sequence model); pheS, Phenylalanine--tRNA ligase alpha subunit (Q7M8Y9; by sequence model)
- Xanthomonas campestris pv. campestris (strain 8004): pheT, Phenylalanine--tRNA ligase beta subunit (Q4UW52; by sequence model); pheS, Phenylalanine--tRNA ligase alpha subunit (Q4UW53; by sequence model)
- Xanthomonas campestris pv. campestris (strain ATCC 33913 / DSM 3586 / NCPPB 528 / LMG 568 / P 25): pheS, Phenylalanine--tRNA ligase alpha subunit (Q8P7Z5; by sequence model); pheT, Phenylalanine--tRNA ligase beta subunit (Q8P7Z6; by sequence model)
- Xanthomonas campestris pv. campestris (strain B100): pheS, Phenylalanine--tRNA ligase alpha subunit (B0RRH3; by sequence model)
- Xanthomonas citri pv. citri (strain 306): pheS, Phenylalanine--tRNA ligase alpha subunit (Q8PJE4; by sequence model); pheT, Phenylalanine--tRNA ligase beta subunit (Q8PJE5; by sequence model)
- Xanthomonas euvesicatoria pv. vesicatoria (strain 85-10) (Xanthomonas campestris pv. vesicatoria): pheS, Phenylalanine--tRNA ligase alpha subunit (Q3BRU1; by sequence model); pheT, Phenylalanine--tRNA ligase beta subunit (Q3BRU2; by sequence model)
- Xanthomonas oryzae pv. oryzae (strain KACC10331 / KXO85): pheS, Phenylalanine--tRNA ligase alpha subunit (Q5GXY4; by sequence model); pheT, Phenylalanine--tRNA ligase beta subunit (Q5GXY5; by sequence model)
- Xanthomonas oryzae pv. oryzae (strain MAFF 311018): pheS, Phenylalanine--tRNA ligase alpha subunit (Q2P0Z9; by sequence model); pheT, Phenylalanine--tRNA ligase beta subunit (Q2P100; by sequence model)
- Xanthomonas oryzae pv. oryzae (strain PXO99A): pheS, Phenylalanine--tRNA ligase alpha subunit (B2SUL9; by sequence model)
- Xenopus laevis (African clawed frog): farsa-a, Phenylalanine--tRNA ligase alpha subunit A (Q6AZG6; physiological direction left-to-right; by similarity); farsa-b, Phenylalanine--tRNA ligase alpha subunit B (Q7SYV0; by similarity)
- Xylella fastidiosa (strain 9a5c): pheT, Phenylalanine--tRNA ligase beta subunit (Q9PFD6); pheS, Phenylalanine--tRNA ligase alpha subunit (Q9PFD7)
- Xylella fastidiosa (strain M12): pheS, Phenylalanine--tRNA ligase alpha subunit (B0U5D9; by sequence model)
- Xylella fastidiosa (strain M23): pheS, Phenylalanine--tRNA ligase alpha subunit (B2I9P4; by sequence model)
- Xylella fastidiosa (strain Temecula1 / ATCC 700964): pheS, Phenylalanine--tRNA ligase alpha subunit (Q87AB5; by sequence model); pheT, Phenylalanine--tRNA ligase beta subunit (Q87AB6; by sequence model)
- Yersinia enterocolitica serotype O:8 / biotype 1B (strain NCTC 13174 / 8081): pheS, Phenylalanine--tRNA ligase alpha subunit (A1JML2; by sequence model)
- Yersinia pestis: pheS, Phenylalanine--tRNA ligase alpha subunit (Q8ZDX0; by sequence model); pheT, Phenylalanine--tRNA ligase beta subunit (Q8ZDX1; by sequence model)
- Yersinia pestis (strain Pestoides F): pheS, Phenylalanine--tRNA ligase alpha subunit (A4TIL5; by sequence model)
- Yersinia pestis bv. Antiqua (strain Angola): pheS, Phenylalanine--tRNA ligase alpha subunit (A9R0A4; by sequence model)
- Yersinia pestis bv. Antiqua (strain Antiqua): pheS, Phenylalanine--tRNA ligase alpha subunit (Q1C733; by sequence model)
- Yersinia pestis bv. Antiqua (strain Nepal516): pheS, Phenylalanine--tRNA ligase alpha subunit (Q1CIG8; by sequence model)
- Yersinia pseudotuberculosis serotype I (strain IP32953): pheS, Phenylalanine--tRNA ligase alpha subunit (Q669Z5; by sequence model); pheT, Phenylalanine--tRNA ligase beta subunit (Q669Z6; by sequence model)
- Yersinia pseudotuberculosis serotype IB (strain PB1/+): pheS, Phenylalanine--tRNA ligase alpha subunit (B2K664; by sequence model)
- Yersinia pseudotuberculosis serotype O:1b (strain IP 31758): pheS, Phenylalanine--tRNA ligase alpha subunit (A7FHG5; by sequence model)
- Yersinia pseudotuberculosis serotype O:3 (strain YPIII): pheS, Phenylalanine--tRNA ligase alpha subunit (B1JJ21; by sequence model)
- Zymomonas mobilis subsp. mobilis (strain ATCC 31821 / ZM4 / CP4): pheS, Phenylalanine--tRNA ligase alpha subunit (Q5NMC2; by sequence model); pheT, Phenylalanine--tRNA ligase beta subunit (Q5NMC3; by sequence model)

Literature: PMID:5335910, PMID:19549855, PMID:20223217, PMID:22833457, PMID:10966471
